Polymethyl Methacrylate
Mus musculus, Comparative Toxicogenomics Database, MeSH D019904

Interactions in context:
- naringin inhibits the reaction [Polymethyl Methacrylate analog results in increased expression of and results in increased activity of ACP5 protein] (PMID 24376342)
- Polymethyl Methacrylate analog results in increased expression of and results in increased activity of ACP5 protein (PMID 24376342)
